xgb (ZFIN:ZDB-GENE-050125-1)
Organism: Danio rerio
Type: Gene Ontology causal activity model

Annotated activities:
- xgb acts causally upstream of or within response to hypoxia [direct assay: PMID 16709914]
- xgb has nitrite reductase activity [direct assay: PMID 27407144]
- xgb has oxygen binding [sequence similarity: PMID 15356282]
Other statements:
- xgb (located in membrane) [direct assay: PMID 21949889]